EGFR (epidermal growth factor receptor)
Signalling relations curated in SPIKE. Organism: Homo sapiens.

Member of: EGFR-ERBB3 (complex); RTKs (family); ERbBs (family)
Upstream: TP53 activates (+) EGFR by transcription regulation. Automated transfer [Riley 2008, PMID 18431400]
Upstream: EGF activates (+) EGFR by physical interaction [Joslin 2010, PMID 20458382]
Upstream: TGFA activates (+) EGFR by physical interaction [Jorissen 2003, PMID 12648464]
Upstream: EGFR activates (+) EGFR by phosphorylation [Margolis 1989, PMID 2543678] [Jorissen 2003, PMID 12648464]
Upstream: SRC activates (+) EGFR by phosphorylation [Biscardi 1999, PMID 10075741] [Giannoni 2009, PMID 19377510] [Dittmann 2008, PMID 18789131]
Upstream: CBL regulates (effect not stated) EGFR by ubiquitination [de Melker 2004, PMID 15465819]
Upstream: CBLB inhibits (-) EGFR by ubiquitination [Ettenberg 1999, PMID 10542134]
Upstream: PRKD1 activates (+) EGFR by phosphorylation [Bagowski 1999, PMID 10523301]
Upstream: CAMK2A activates (+) EGFR by phosphorylation [Zheng 1993, PMID 8226933]
Upstream: PTPN11 inhibits (-) EGFR by dephosphorylation [Peraldi 1994, PMID 8197172]
Upstream: MAPK14 inhibits (-) EGFR by phosphorylation [Adachi 2009, PMID 19138820]
Upstream: ABL1 activates (+) EGFR by phosphorylation [Tanos 2006, PMID 16943190] [Colicelli 2010, PMID 20841568]
Upstream: MMP2 activates (+) EGFR [Kraus 2004, PMID 15313914]
Upstream: calciol activates (+) EGFR [Cordero 2002, PMID 12181310]
Upstream: CAV1 activates (+) EGFR by physical interaction [Dittmann 2008, PMID 18789131]
Upstream: IR activates (+) EGFR by indirect [Rodemann 2007, PMID 18058366]
Upstream: JUNB activates (+) EGFR by transcription regulation [Zenz 2003, PMID 12791272]
Upstream: EGR1 activates (+) EGFR by transcription regulation [Nishi H 2002, PMID 11830539]
Upstream: mir-7 inhibits (-) EGFR [Kefas 2008, PMID 18483236]
Downstream: EGFR activates (+) PLC [Krawczyk 2011, PMID 21918248] [Telting 1999, PMID 10350617] [Disatnik 1994, PMID 8290562]
Downstream: EGFR activates (+) PLC-gamma by physical interaction [Krawczyk 2011, PMID 21918248]
Downstream: EGFR activates (+) PI3K by physical interaction, acting on PI3K - p85 [Katso 2001, PMID 11687500] [Kurosu 1997, PMID 9305878]
Downstream: EGFR activates (+) GRB2 by physical interaction [Dharmawardana 2006, PMID 16317285] [Li 2001, PMID 11726515]
Downstream: EGFR activates (+) EGFR by phosphorylation [Margolis 1989, PMID 2543678] [Jorissen 2003, PMID 12648464]
Downstream: EGFR activates (+) JAK1 by phosphorylation [Leaman 1996, PMID 8524316]
Downstream: EGFR activates (+) STAT3 by physical interaction [Xia 2002, PMID 12070153]
Downstream: EGFR activates (+) VAV2 by phosphorylation [Tams 2003, PMID 12454019]
Downstream: EGFR activates (+) EPS15 by phosphorylation [Confalonieri 2000, PMID 10953014]
Downstream: EGFR inhibits (-) CRK by phosphorylation [Hashimoto 1998, PMID 9642287]
Downstream: EGFR activates (+) SHC1 by phosphorylation [Pelicci 1992, PMID 1623525]
Downstream: EGFR activates (+) EPS8 by phosphorylation [Fazioli 1993, PMID 8404850]
Downstream: EGFR activates (+) CEACAM1 by phosphorylation [Abou-Rjaily 2004, PMID 15467833]
Downstream: EGFR activates (+) the regulation of AURKA by STAT5A by dephosphorylation, acting on STAT5A [Hung 2008, PMID 18586824]
Downstream: EGFR activates (+) CCND1 by transcription regulation [Xie 1994, PMID 7945309]
Downstream: EGFR activates (+) the regulation of NOS2 by STAT3 by dephosphorylation, acting on STAT3 [Lo 2005, PMID 15950906]
Downstream: EGFR activates (+) the regulation of MYBL2 by E2F1 by transcription regulation, acting on E2F1 [Hanada 2006, PMID 16299810]
Downstream: EGFR activates (+) PCNA by phosphorylation [Wang 2006, PMID 17115032]
Downstream: EGFR activates (+) DNA-PK by physical interaction, acting on PRKDC. DNA-PK might be activated by EGFR-dependent phosphorylation. [Dittmann 2008, PMID 18237807] [Dittmann 2008, PMID 18789131]
Downstream: EGFR activates (+) MAP2K1 by phosphorylation [Deshmukh 2005, PMID 15531749]
Interacts with: SRC (IP) [PMID 10075741, 16713569]; PTK2B (IP) [PMID 16713569]; SOS1 (IP) [PMID 16713569]; SOS2 [PMID 19531499]; SYK [PMID 16273093]; FES [PMID 16273093]; FHL2 (Y2H) [PMID 17145710]; STAT5B [PMID 10358079, 16729043]; STAT3 (Y2H) [PMID 17145710]; STAT1 [PMID 12070153]; STAT5A [PMID 10358079]; APPL1 [PMID 16273093]; SHC1 (IP) [PMID 8662998, 9544989, 16713569]; SH3BGRL [PMID 16729043]; SH3GL2 (IP) [PMID 11894095]; SEC13 (Y2H) [PMID 17145710]; ATP5F1C (IP) [PMID 16169070, 19531499]; BCAR1 (Y2H) [PMID 17145710]; SLA [PMID 16273093]; SLC5A1 (IP) [PMID 18455122]; SLC3A2 (Y2H) [PMID 17145710]; GAPDH (Y2H) [PMID 17145710]; XRCC6 (IP) [PMID 16713569]; TLR4 (IP) [PMID 17126326]; TUBA4A (Y2H) [PMID 17145710]
Interacts with: TXN (Y2H) [PMID 17145710]; PDCD6IP (IP) [PMID 15557335]; DNAJA1 (Y2H) [PMID 17145710]; TGFA (Y2H) [PMID 12648464, 17145710]; TLN1 [PMID 16273093]; TLR2 (IP) [PMID 17126326]; DOK4 [PMID 16273093]; AREG (IP) [PMID 16713569]; H2BC5 (Y2H) [PMID 17145710]; H1-4 (Y2H) [PMID 17145710]; MAPK8IP1 [PMID 16273093]; FKBP8 (Y2H) [PMID 20029029]; SNAP91 (IP) [PMID 14960328]; HTT [PMID 9079622]; GAB2 (Y2H) [PMID 17145710]; BLK [PMID 16273093]; SFN (Y2H) [PMID 17145710]; NUMBL [PMID 16273093]; SHC3 [PMID 16273093]; GRB2 (IP) [PMID 7518560, 8887653, 11084343, 12648464, 16713569]; GRB10 [PMID 9506989]; GRB7 (IP) [PMID 12853971]; BCAR3 (Y2H) [PMID 17145710]; SLC25A5 (Y2H) [PMID 17145710]; MAP3K14 [PMID 11116146]
Interacts with: EIF2B3 (Y2H) [PMID 17145710]; CBLC [PMID 10362357]; S100A11 (Y2H) [PMID 17145710]; SH2D2A [PMID 16273093]; CSE1L (Y2H) [PMID 17145710]; APBA3 [PMID 16273093]; IL17RD [PMID 18096367]; CTNNA1 (Y2H) [PMID 17145710]; SGSM2 (IP) [PMID 16169070]; CDK1 (Y2H) [PMID 17145710]; TNK2 (Y2H) [PMID 17145710, 17182860]; CRKL [PMID 16729043]; DOK6 [PMID 16273093]; KRIT1 [PMID 9425043]; ACTA2 [PMID 19531499]; CISH [PMID 16273093]; ARF4 [PMID 12446727]; CCR5 (Y2H) [PMID 17145710]; S100A9 (Y2H) [PMID 17145710]; BMX [PMID 16273093]; RPS27A (Y2H) [PMID 17145710]; CBLB (Y2H) [PMID 10086340, 17145710]; ANKS1A [PMID 16273093]; ANXA1 [PMID 15581623]; CMTM8 [PMID 16263120]
Interacts with: RGS16 [PMID 11602604]; HNRNPF (Y2H) [PMID 17145710]; HNRNPH1 (Y2H) [PMID 17145710]; HNRNPK (Y2H) [PMID 17145710]; APBB1 [PMID 16273093]; CBL (IP) [PMID 7657591, 8662998, 16713569]; ATXN2 [PMID 18602463]; HSPA1A (Y2H) [PMID 17145710]; HSPA5 (Y2H) [PMID 17145710]; HSPB1 (Y2H) [PMID 17145710]; HSPA9 (Y2H) [PMID 17145710]; HSPA8 (Y2H) [PMID 17145710]; NUMB [PMID 16273093]; RIPK1 [PMID 11116146]; ABL2 [PMID 16273093]; APBB3 [PMID 16273093]; HOXC10 (Y2H) [PMID 17145710]; CALM1 (Y2H) [PMID 17145710]; DNAJA2 (Y2H) [PMID 17145710]; ICAM1 (Y2H) [PMID 17145710]; HSP90AB1 (Y2H) [PMID 17145710]; HSPD1 (Y2H) [PMID 17145710]; PITPNA [PMID 7761838]; PKP2 (Y2H) [PMID 17145710]; PIK3R2 [PMID 16273093, 19531499]
Interacts with: PIK3C2A (Y2H) [PMID 17145710]; PIK3C2B (Y2H) [PMID 10805725, 11533253, 17145710]; PIK3R1 (IP) [PMID 8662998, 16713569, 19531499]; PLCG1 (IP) [PMID 7805859, 12648464, 16273093, 16713569]; PLD2 [PMID 9837959]; PLCG2 [PMID 16273093]; IRS1 [PMID 16273093]; YWHAQ (Y2H) [PMID 17145710]; DNAJA3 (Y2H) [PMID 17145710]; INPPL1 [PMID 11349134]; PLSCR1 (IP) [PMID 12009895, 16713569]; MAPK1 [PMID 12556561]; JAK2 [PMID 16273093]; PRKAR1A [PMID 9050991]; PRKCA [PMID 12878187]; KPNB1 (Y2H) [PMID 17145710]; KRT14 (Y2H) [PMID 17145710]; KRT6A (Y2H) [PMID 17145710]; KRT5 (Y2H) [PMID 17145710]; KRT1 (Y2H) [PMID 17145710]; KRT17 (Y2H) [PMID 17145710]; XPOT (Y2H) [PMID 17145710]; ATP1B1 (Y2H) [PMID 17145710]; MAP2K1 [PMID 12556561]; PXN (Y2H) [PMID 17145710]
Interacts with: PEX19 (Y2H) [PMID 17145710]; PTPRJ [PMID 19167335]; H3C1 [PMID 12577067]; H2BC15 (Y2H) [PMID 17145710]; PTPN1 [PMID 9050838, 18253097]; PTPN6 [PMID 9287352]; PTPN11 [PMID 7673163, 16273093]; PTPRB [PMID 19167335]; PTPRC [PMID 19167335]; TRIM29 (Y2H) [PMID 17145710]; NCK2 (IP) [PMID 1333046, 16713569]; PTK2 (IP) [PMID 16713569]; PTK6 [PMID 8940083, 16273093]; ATP5F1B (Y2H) [PMID 17145710]; PTGS2 [PMID 19531499]; IRS4 [PMID 16273093]; LYN (Y2H) [PMID 17145710]; SH2D1A [PMID 16273093]; RASA1 [PMID 1633149, 16273093]; PIK3R3 [PMID 16273093]; ABL1 (Y2H) [PMID 12648464, 16273093]; MAPK8IP2 [PMID 16273093]; CSK [PMID 16729043]; ATP1A1 (Y2H) [PMID 17145710]; VAV1 [PMID 10938113, 16273093]
Interacts with: VAV2 [PMID 10618391]; SOCS1 [PMID 12070153]; TUBB (Y2H) [PMID 17145710]; EPHA2 (Y2H) [PMID 17145710]; EGFR [PMID 3494473, 12297050, 19563760]; EGFR [PMID 3494473, 12297050, 19563760]; SH3KBP1 (IP) [PMID 11894095]; EPHB4 (Y2H) [PMID 17145710]; EPS15 (Y2H) [PMID 9049247, 17145710]; EPS8 [PMID 7532293]; ERBB4 (Y2H) [PMID 10572067, 12648464, 17145710]; ERBB2 (IP) [PMID 10572067, 12648464, 16516204, 16713569]; ERBB3 (Y2H) [PMID 10572067, 12648464, 17145710]; ZAP70 [PMID 16273093]; YWHAZ (Y2H) [PMID 15225635, 17145710]; YWHAE (Y2H) [PMID 17145710]; YES1 (Y2H) [PMID 17145710]; ESR1 (IP) [PMID 16713569, 17284441]; CTNND1 (Y2H) [PMID 17145710]; CLTA (Y2H) [PMID 17145710]; CLTCL1 (Y2H) [PMID 17145710]; FRS2 [PMID 12974390]; GRK2 [PMID 15620700, 18463167]; CAV2 (Y2H) [PMID 17145710]; ANKS1B [PMID 16273093]
Interacts with: SOCS3 [PMID 12070153]; RIN2 [PMID 16273093]; TERF2IP (IP) [PMID 16499958]; ALCAM (Y2H) [PMID 17145710]; HEBP1 [PMID 17403676]; DOK5 [PMID 16273093]; SHC2 [PMID 16273093]; SH2B1 [PMID 16273093]; CRK [PMID 9642287, 16273093]; CD59 (Y2H) [PMID 12577067, 17145710]; TNS4 [PMID 16273093]; SH2B3 [PMID 16273093]; LRRC59 (Y2H) [PMID 17145710]; CLNK [PMID 16273093]; NCK1 [PMID 1333047, 8662998]; CKAP4 (Y2H) [PMID 17145710]; APBB2 [PMID 16273093]; ATP2A2 (Y2H) [PMID 17145710]; PDGFRB (IP) [PMID 16713569]; CAV1 (IP) [PMID 10781609, 17145710, 18789131]; EFNB1 (Y2H) [PMID 17145710]; SLC25A3 (Y2H) [PMID 17145710]; EGF (Y2H) [PMID 3494473, 12297050, 17145710]; CC2D1A [PMID 18662999]; VAV3 [PMID 10938113]